Reactions of EC class 6.6.1 outside named pathways (BKMS-react)

- magnesium chelatase (EC 6.6.1.1): ATP + deuteroporphyrin IX + Mg2+ + H2O = ADP + phosphate + Mg-deuteroporphyrin IX + H+
   note: natural substrates
   ids: BRENDA BS379309